A biochemical reaction

Equation
dGTP + Pyruvate <=> dGDP + Phosphoenolpyruvate

Compounds
- Pyruvate (C00022, C3H4O3)
- Phosphoenolpyruvate (C00074, C3H5O6P)
- dGTP (C00286, C10H16N5O13P3)
- dGDP (C00361, C10H15N5O10P2)

Substrate-product pairs
- dGTP / dGDP (RC00002)
- Pyruvate / Phosphoenolpyruvate (RC00015)

Pathways
- Metabolic pathways (map01100)

This reaction is dGTP:pyruvate 2-O-phosphotransferase.
KEGG reaction R01858

Enzymes
- pyruvate kinase (EC 2.7.1.40)

Orthologs
- pyruvate kinase (PK, pyk, K00873): human PKM; budding yeast CDC19, PYK2; Arabidopsis PKp3, AT2G36580, AT3G04050, PKP-ALPHA, AT3G25960, AT3G49160, AT3G52990, AT3G55650, AT3G55810, AT4G26390, AT5G08570, PKP-BETA1, AT5G56350, AT5G63680; E. coli pykF, pykA
- pyruvate kinase isozymes R/L (PKLR, K12406): human PKLR

Cross-references
- RHEA: 30794
